Category: Endoplasmic Reticulum-derived Vesicle Protein, Erv14 (Erv14)
Organism: Homo sapiens
Source: TCDB, family

Members (3):
1. CNIH1, CNIH2, CNIH3